Pathway figure: Update on the regulation of mammalian melanocyte function and skin pigmentation
Paper: Update on the regulation of mammalian melanocyte function and skin pigmentation. Taisuke Kondo, et al. Expert Rev Dermatol. ;6(1):97-108. PMC3093193, Figure 2
Possible Homo sapiens genes, matched automatically to the figure's text: POMC, NGF, NGFR, HGF, KIT, EDN1, EDN3, EDNRB, MC1R, GSN, SOX9, MITF, TYRP1, DCT, NRG1

Caption: Various factors that regulate melanocyte function in the skin are shown. Antagonists of receptor binding are shown in red.Adapted from [].
